Organism: Homo sapiens
Source: CORUM
Cell line: Escherichia coli
Purification: anti tag coimmunoprecipitation
Reference: PMID 12721304

Subunits (2):
- MUS81 (MUS81 structure-specific endonuclease subunit): Crossover junction endonuclease MUS81
- EME1 (essential meiotic structure-specific endonuclease 1): Crossover junction endonuclease EME1

Complex: EME1-MUS81 complex
The endonuclease activity of EME1-MUS81 complex is specifically targeted to flap/ fork structures. The efficiency of cleavage of Holliday junctions can be enhanced by inclusion of homologous sequences that are known to result in breathing of the synthetic junction substrate.
Functions: endonuclease activity; DNA replication
